ptc3
Schizosaccharomyces pombe, Gene Ontology annotations (PomBase)

Regulator gene: SPAC2G11.07c, protein phosphatase PP2C catalytic subunit Ptc3

Targets (1):
- sty1 (SPAC24B11.06c), mitogen-activated protein kinase Sty1: target of MAP kinase serine/threonine phosphatase activity, direct assay, during or as part of negative regulation of stress-activated MAPK cascade, PMID 10398679
